3-(3,7,11,15,19,23-octamethyltetracosa-2,6,10,14,18,22-hexaenyl) -4-hydroxy-5-methoxy-benzoic acid (cpd25898) in ModelSEED biochemistry

formula C48H71O4, charge -1, mass 712.0; SMILES COc1cc(C(=O)[O-])cc(C/C=C(\C)CC/C=C(\C)CC/C=C(\C)CC/C=C(\C)CC/C=C(\C)CC/C=C(\C)CC/C=C(\C)CCC=C(C)C)c1O; InChIKey DZWHYPVPTJPQQX-MYCGWMCTSA-M

Synonyms: 3-all-trans-hexaprenyl-4-hydroxy-5-methoxybenzoate; 3-methoxy-4-hydroxy-5-all-trans-octaprenylbenzoate; 3-methoxy-4-hydroxy-5-octaprenylbenzoate; 3-octaprenyl-4-hydroxy-5-methoxybenzoate; 4-hydroxy-3-methoxy-5-[(2E,6E,10E,14E,18E,22E,26E)-3,7,11,15,19,23,27,31-octamethyldotriaconta-2,6,10,14,18,22,26,30-octaen-1-yl]benzoate

MetaCyc CPD-9899; ChEBI 84456

Formed in:
- S-Adenosyl-L-methionine + 3,4-dihydroxy-5-all-trans-octaprenylbenzoate <=> S-Adenosyl-homocysteine + H+ + 3-(3,7,11,15,19,23-octamethyltetracosa-2,6,10,14,18,22-hexaenyl) -4-hydroxy-5-methoxy-benzoic acid (rxn22114, EC 2.1.1.114)
Consumed in:
- H+ + 3-(3,7,11,15,19,23-octamethyltetracosa-2,6,10,14,18,22-hexaenyl) -4-hydroxy-5-methoxy-benzoic acid => CO2 + 2-Octaprenyl-6-methoxyphenol (rxn25479, EC 4.1.1.-)